Lrrtm2
Organism: Rattus norvegicus
Protein name: Leucine-rich repeat transmembrane neuronal protein 2

Receptors in cell-cell communication lists:
Nrxn1 (Neurexin-1): listed by ConnectomeDB2025; PMID 20064387, 20064388, 20519524, 21424692, 30262834
Nrxn2 (Neurexin-2): listed by ConnectomeDB2025; PMID 20519524, 21424692
Nrxn3 (Neurexin-3): listed by ConnectomeDB2025; PMID 20519524